VPS35-VPS29-VPS26A complex

Organism: Homo sapiens

Subunits:
Vacuolar protein sorting-associated protein 26A (VPS26A, UniProt O75436). Acts as component of the retromer cargo-selective complex (CSC). The CSC is believed to be the core functional component of retromer or respective retromer complex variants acting to prevent missorting of selected transmembrane cargo proteins into the lysosomal degradation pathway. The recruitment of the CSC to the endosomal membrane involves RAB7A and SNX3. The SNX-BAR retromer mediates retrograde transport of cargo proteins from endosomes to the trans-Golgi network (TGN) and is involved in endosome-to-plasma membrane transport for cargo protein recycling. The SNX3-retromer mediates the retrograde endosome-to-TGN transport of WLS distinct from the SNX-BAR retromer pathway. The SNX27-retromer is believed to be involved in endosome-to-plasma membrane trafficking and recycling of a broad spectrum of cargo proteins (Probable). The CSC seems to act as recruitment hub for other proteins, such as the WASH complex and TBC1D5 (Probable). Required for retrograde transport of lysosomal enzyme receptor IGF2R (PubMed:15078902, PubMed:15078903). Required to regulate transcytosis of the polymeric immunoglobulin receptor (pIgR-pIgA) (PubMed:15247922). Required for the endosomal localization of FAM21A (indicative for the WASH complex) (PubMed:22070227). Required for the endosomal localization of TBC1D5 (PubMed:20923837). Mediates retromer cargo reognition of SORL1 and is involved in trafficking of SORL1 implicated in sorting and processing of APP (PubMed:22279231). Involved in retromer-independent lysosomal sorting of F2R (PubMed:16407403). Involved in recycling of ADRB2 (PubMed:21602791). Enhances the affinity of SNX27 for PDZ-binding motifs in cargo proteins (By similarity).
Vacuolar protein sorting-associated protein 29 (VPS29, UniProt Q9UBQ0). Essential component of the retromer complex, a complex required to retrieve lysosomal enzyme receptors (IGF2R and M6PR) from endosomes to the trans-Golgi network. Also required to regulate transcytosis of the polymeric immunoglobulin receptor (pIgR-pIgA). Has low protein phosphatase activity towards a serine-phosphorylated peptide derived from IGF2R (in vitro).
Vacuolar protein sorting-associated protein 35 (VPS35, UniProt Q96QK1). Acts as component of the retromer cargo-selective complex (CSC). The CSC is believed to be the core functional component of retromer or respective retromer complex variants acting to prevent missorting of selected transmembrane cargo proteins into the lysosomal degradation pathway. The recruitment of the CSC to the endosomal membrane involves RAB7A and SNX3. The CSC seems to associate with the cytoplasmic domain of cargo proteins predominantly via VPS35; however, these interactions seem to be of low affinity and retromer SNX proteins may also contribute to cargo selectivity thus questioning the classical function of the CSC. The SNX-BAR retromer mediates retrograde transport of cargo proteins from endosomes to the trans-Golgi network (TGN) and is involved in endosome-to-plasma membrane transport for cargo protein recycling. The SNX3-retromer mediates the retrograde endosome-to-TGN transport of WLS distinct from the SNX-BAR retromer pathway. The SNX27-retromer is believed to be involved in endosome-to-plasma membrane trafficking and recycling of a broad spectrum of cargo proteins. The CSC seems to act as recruitment hub for other proteins, such as the WASH complex and TBC1D5 (Probable). Required for retrograde transport of lysosomal enzyme receptor IGF2R and SLC11A2. Required to regulate transcytosis of the polymeric immunoglobulin receptor (pIgR-pIgA) (PubMed:15078903, PubMed:15247922, PubMed:20164305). Required for endosomal localization of FAM21C (PubMed:22070227). Mediates the association of the CSC with the WASH complex via FAM21 (PubMed:22070227, PubMed:24980502, PubMed:24819384). Required for the endosomal localization of TBC1D5 (PubMed:20923837).